Knockdown of DAP alters gene expression of the mTOR signaling pathway during proliferation of turkey satellite cells
Knockdown of Death-Associated Protein Expression Induces Global Transcriptome Changes in Proliferating and Differentiating Muscle Satellite Cells. Katherine A. Horton, et al. Front Physiol. 2020;11:1036. PMC7457014, F5

Knockdown of DAP alters gene expression of the mTOR signaling pathway during proliferation of turkey satellite cells. Intermolecular connections between genes are as defined by IPA analysis. *FDR < 0.05. 4EBP, 4E binding protein; ATG13, autophagy related 13; eIF3, eukaryotic translation initiation factor 3; eIF4A, eukaryotic translation initiation factor 4A; eIF4B, eukaryotic translation initiation factor 4B; eIF4G, eukaryotic translation initiation factor 4G; FKBP1, FK506 binding protein 1A; GBL, G protein beta subunit like; HIF1α = hypoxia inducible factor 1 alpha subunit; mTOR, mechanistic target of rapamycin; mTORC1, mechanistic target of rapamycin complex 1; mTORC2, mechanistic target of rapamycin complex 2; p70S6K, p70S6 kinase; PI3K, phosphoinositide 3-kinase; PKC, protein kinase C; PP2A, protein phosphatase 2; catalytic subunit, alpha isozyme; PRAS40, proline-rich Akt substrate 40; RAC, Ras-related C3 botulinum toxin substrate; Rheb, Ras homolog enriched in brain; Rho, Rhodopsin; RPS6, ribosomal protein S6; TSC1, tuberous sclerosis protein 1; TSC2, tuberous sclerosis protein 2; VEGF, vascular endothelial growth factor. Red highlighting indicates up-regulated genes; green highlighting indicates down-regulated genes. This pathway was generated through the use of Ingenuitay Pathway Analysis (QIAGEN, Inc. https://digitalinsights.qiagen.com/products-overview/discovery-insights-portfolio/analysis-and-visualization/qiagen-ipa/).

Possible Homo sapiens genes, matched automatically to the figure's text: TSC1, TSC2, RHEB, MTOR, EIF4B, EIF4E, RHO, ATG13, ULK1, RPS6, ELF3
